N-(5Z,8Z,11Z,14Z-eicosatetraenoyl)-1-(9Z-octadecenoyl)-sn-glycero-3-phosphoethanolamine (cpd41369) in ModelSEED biochemistry

formula C43H75NO8P, charge -1; SMILES CCCCC/C=C\C/C=C\C/C=C\C/C=C\CCCC(=O)NCCOP(=O)([O-])OC[C@H](O)COC(=O)CCCCCCC/C=C\CCCCCCCC; InChIKey BDNHSOIDIOSPIQ-ZRVIQYDLSA-M

Synonyms: (2R)-2-hydroxy-3-{[(9Z)-octadec-9-enoyl]oxy}propyl 2-{[(5Z,8Z,11Z,14Z)-icosa-5,8,11,14-tetraenoyl]amino}ethyl phosphate

ChEBI 85223

Consumed in:
- H2O + N-(5Z,8Z,11Z,14Z-eicosatetraenoyl)-1-(9Z-octadecenoyl)-sn-glycero-3-phosphoethanolamine => H+ + Oleate + N-(5Z,8Z,11Z,14Z-eicosatetraenoyl)-sn-glycero-3-phosphoethanolamine (rxn52076)
- H2O + N-(5Z,8Z,11Z,14Z-eicosatetraenoyl)-1-(9Z-octadecenoyl)-sn-glycero-3-phosphoethanolamine <=> H+ + 1-Acyl-sn-glycerol 3-phosphate + Anandamide (rxn52108)